Folate polyglutamylation I

Organism: Oryza sativa
Source: Plant Reactome R-OSA-1119617; GO: tetrahydrofolylpolyglutamate biosynthetic process (GO:0046901)

folate polyglutamylation I
Developed by Gramene.org

Part of: Cofactor biosyntheses

Steps, following the curated links (steps without a link are placed after those that make their inputs):

1. Glycine hydroxymethyltransferase II
5,10-methylene-THF + Gly + H2O → L-Ser + THF
Compartment: cytosol
Catalyst: SHMT [mitochondrial matrix], glycine hydroxymethyltransferase activity (EC 2.1.2.1)
5,10-methylene-THF is converted into tetrahydrofolate by enzymatic activity of Glycine hydroxymethyltransferase.
Where:
  5,10-methylene-THF = (6R)-5,10-methylenetetrahydrofolic acid
  Gly = glycine zwitterion
  L-Ser = L-serine zwitterion
  THF = (6S)-5,6,7,8-tetrahydrofolate(2-)
  SHMT = any of SHMT (Os05g0429000), SHMT (Os03g0738400)
Follows, from another pathway: dihydrofolate reductase (in Tetrahydrofolate biosynthesis I)

2. Formate--tetrahydrofolate ligase
THF + ATP + HCOOH → ADP + Pi + 10-formyl-THF
Compartment: cytosol
Catalyst: formate--tetrahydrofolate ligase (LOC_OS09G27420.1) (Os09g0446800), formate-tetrahydrofolate ligase activity (EC 6.3.4.3)
Tetrahydrofolate is converted into N10-formyl-THF by enzymatic activity of Formate--tetrahydrofolate ligase.
Where:
  HCOOH = formate
  10-formyl-THF = 10-formyltetrahydrofolate(2-)
Follows, from another pathway: Glycine hydroxymethyltransferase (in Glycine biosynthesis I)
Next: step 3
Leads on, in another pathway, to: methenyltetrahydrofolate cyclohydrolase (in Tetrahydrofolate biosynthesis I)

3. an N10-formyl-tetrahydrofolate+L-glutamate+ATP->an N10-formyl-tetrahydrofolate+ADP+phosphate
an N10-formyl-tetrahydrofolate + L-Glu + ATP → an N10-formyl-tetrahydrofolate + ADP + Pi
Compartment: cytosol
Catalyst: tetrahydrofolate synthase, tetrahydrofolylpolyglutamate synthase activity (EC 6.3.2.17)
An N10-formyl-tetrahydrofolate is converted into an N10-formyl-tetrahydrofolate by enzymatic activity of Tetrahydrofolate synthase.
Where:
  L-Glu = L-glutamate(1-)
  tetrahydrofolate synthase = any of folylpolyglutamate synthetase (LOC_OS10G35940.1) (Os10g0503200), Mur ligase family protein (LOC_OS12G42870.1), folylpolyglutamate synthase (LOC_OS03G02030.1) (Os03g0111100), Mur ligase family protein (LOC_OS10G40130.1) (MURE)
Follows, from another pathway: methenyltetrahydrofolate cyclohydrolase (in Tetrahydrofolate biosynthesis I)

4. folylpolyglutamate synthetase
ATP + a tetrahydrofolate polyglutamate + L-Glu → ADP + Pi + a tetrahydrofolate polyglutamate
Compartment: cytosol
Catalyst: tetrahydrofolate synthase, tetrahydrofolylpolyglutamate synthase activity (EC 6.3.2.17)
A tetrahydrofolate polyglutamate is converted into A tetrahydrofolate polyglutamate by enzymatic activity of glycine hydroxymethyltransferase.
Follows, from another pathway: Glycine hydroxymethyltransferase (in Glycine biosynthesis I); dihydrofolate reductase (in Tetrahydrofolate biosynthesis I)

5. a 5,10-methylene-tetrahydrofolate+L-glutamate+ATP->a 5,10-methylene-tetrahydrofolate+phosphate+ADP
5,10-methylenetetrahydrofolate(2-) + L-Glu + ATP → 5,10-methylenetetrahydrofolate(2-) + Pi + ADP
Compartment: cytosol
Catalyst: tetrahydrofolate synthase, tetrahydrofolylpolyglutamate synthase activity (EC 6.3.2.17)
A 5,10-methylene-tetrahydrofolate is converted into a 5,10-methylene-tetrahydrofolate by enzymatic activity of glycine hydroxymethyltransferase.
Where:
  5,10-methylenetetrahydrofolate(2-) = (6R)-5,10-methylenetetrahydrofolate(2-)
Follows, from another pathway: Glycine hydroxymethyltransferase (in Glycine biosynthesis I)

Participating genes (7): LOC_OS12G42870, MURE, Os03g0111100, Os03g0738400, Os05g0429000, Os09g0446800, Os10g0503200